An enzyme

[Reaction]
* diphosphate + oxaloacetate = phosphate + phosphoenolpyruvate + CO2

[Reactions in KEGG]
* Diphosphate + Oxaloacetate <=> Orthophosphate + Phosphoenolpyruvate + CO2 (R00346)

[Substrates]
* diphosphate; oxaloacetate

[Products]
* phosphate; phosphoenolpyruvate; CO2

[Pathways]
* Pyruvate metabolism (map00620)
* Metabolic pathways (map01100)

This enzyme is phosphoenolpyruvate carboxykinase (diphosphate).
EC 4.1.1.38
Class: Lyases > Carbon-carbon lyases > Carboxy-lyases
Systematic name: diphosphate:oxaloacetate carboxy-lyase (transphosphorylating; phosphoenolpyruvate-forming)
Also called: phosphopyruvate carboxylase (ambiguous); PEP carboxyphosphotransferase (ambiguous); PEP carboxykinase (ambiguous); phosphopyruvate carboxykinase (pyrophosphate); PEP carboxylase (ambiguous); phosphopyruvate carboxykinase (ambiguous); phosphoenolpyruvic carboxykinase (ambiguous); phosphoenolpyruvic carboxylase (ambiguous); phosphoenolpyruvate carboxytransphosphorylase (ambiguous); phosphoenolpyruvate carboxykinase (ambiguous); phosphoenolpyruvic carboxykinase; phosphoenolpyruvic carboxylase; PEPCTrP; phosphoenolpyruvic carboxykinase (pyrophosphate); phosphoenolpyruvic carboxylase (pyrophosphate); phosphoenolpyruvate carboxylase (ambiguous); phosphoenolpyruvate carboxyphosphotransferase (ambiguous); phosphoenolpyruvic carboxytransphosphorylase (ambiguous); phosphoenolpyruvate carboxylase (pyrophosphate); phosphopyruvate carboxylase (pyrophosphate); diphosphate:oxaloacetate carboxy-lyase (transphosphorylating)

[Comment]
* Also catalyses the reaction: phosphoenolpyruvate + phosphate = pyruvate + diphosphate.

[Orthologs]
* phosphoenolpyruvate carboxykinase (diphosphate) (PEPCK, K20370)

[History]
* EC 4.1.1.38 created 1965

[References]
* Lochmuller H et al. Phosphoenolpyruvate carboxytransphosphorylase. II. Crystallization and properties. J Biol Chem 241:5678-91 (1966) PMID:4288896
